Operon: pdeG
Organism: Escherichia coli K-12 MG1655
Source: RegulonDB 14.5
Location: 1217328-1218851, forward strand
Promoter sequences: the transcription start is the capital letter

Genes in order:
1. pdeG (b1168): putative cyclic di-GMP phosphodiesterase PdeG

Transcription units:
- pdeG; repressed by GlaR. Weak evidence.
